Ortholog: kinetochore-associated protein MIS12
KEGG ortholog K11543
Symbol: MIS12

## Functional classification
- KEGG Orthology (KO) > Brite Hierarchies > Protein families: genetic information processing > Chromosome and associated proteins
- Chromosome and associated proteins > Eukaryotic type > Centromeric chromatin formation proteins > Kinetochore proteins > KMN network proteins > MIS12 complex

## Genes in model organisms
- Homo sapiens (human): MIS12
- Mus musculus (house mouse): Mis12
- Rattus norvegicus (rat): Mis12
- Danio rerio (zebrafish): mis12

## References
- Obuse C et al. A conserved Mis12 centromere complex is linked to heterochromatic HP1 and outer kinetochore protein Zwint-1. Nat Cell Biol 6:1135-41 (2004) doi:10.1038/ncb1187
